N-(7-hydroxy-5,6,7,8-tetrahydronaphthalen-1-yl)-3-(2-(piperidin-1-yl)-6-(trifluoromethyl)pyridin-3-yl)acrylamide
Rattus norvegicus, Comparative Toxicogenomics Database, MeSH C521703

Interactions in context:
- N-(7-hydroxy-5,6,7,8-tetrahydronaphthalen-1-yl)-3-(2-(piperidin-1-yl)-6-(trifluoromethyl)pyridin-3-yl)acrylamide binds to and results in decreased activity of TRPV1 protein (PMID 17626206)
- [N-(7-hydroxy-5,6,7,8-tetrahydronaphthalen-1-yl)-3-(2-(piperidin-1-yl)-6-(trifluoromethyl)pyridin-3-yl)acrylamide binds to and results in decreased activity of TRPV1 protein] which results in decreased susceptibility to Morphine (PMID 18774343)
